Pathway figure: Proposed scheme for the antiproliferative mechanism of metformin in estrogen‐dependent endometrial cancer (EC) cells
Paper: Metformin inhibits estrogen‐dependent endometrial cancer cell growth by activating the AMPK–FOXO1 signal pathway. Jingfang Zou, et al. Cancer Sci. 2016 Dec;107(12):1806-1817. PMC5198961, F8
Text mining of the figure suggests these Homo sapiens genes: FOXO1, PRKAG3, PRKAG1, PRKAB2, PRKAG2, PRKAB1, PRKAA2, PRKAA1

Caption: Proposed scheme for the antiproliferative mechanism of metformin in estrogen‐dependent endometrial cancer (EC) cells. Metformin inhibits EC cell proliferation by activating the AMP‐activated protein kinase/human Forkhead box O1 (AMPK–FOXO1) pathway. Metformin may exert its antiproliferative effect by activating AMPK and thus decreasing phosphorylation (p) of FOXO1 protein, thereby triggering the relocalization of FOXO1 protein from the cytoplasm to the nucleus and resulting in increased FOXO1 activity.
